Organism: Escherichia coli K-12 MG1655
Location: Cell inner membrane; Multi-pass membrane protein
General function: Involved in sugar:hydrogen symporter activity
Specific function: The phosphoenolpyruvate-dependent sugar phosphotransferase system (PTS), a major carbohydrate active -transport system, catalyzes the phosphorylation of incoming sugar substrates concomitant with their translocation across the cell membrane. This system is involved in N,N'-diacetylchitobiose transport

## Pathways
Phosphotransferase system (PTS) (ec02060)

## Metabolites
Chitobiose

## Gene Ontology
Component: cell part; integral to membrane; intrinsic to membrane; membrane; membrane part
Function: carbohydrate transmembrane transporter activity; cation transmembrane transporter activity; cation:sugar symporter activity; ion transmembrane transporter activity; protein-N(PI)-phosphohistidine-sugar phosphotransferase activity; solute:cation symporter activity; substrate-specific transmembrane transporter activity; sugar:hydrogen symporter activity; transmembrane transporter activity; transporter activity
Process: carbohydrate transport; establishment of localization; phosphoenolpyruvate-dependent sugar phosphotransferase system; transport

## References
PMID 9097039, PMID 9278503, PMID 15919996, PMID 16738553, PMID 9405618, PMID 10913117, PMID 2179047, PMID 2092358

Protein: N,N'-diacetylchitobiose permease IIC component (chbC, b1737, UniProt P17334); also called EIIC-Chb, PTS system N,N'-diacetylchitobiose-specific EIIC component